htdY (3-hydroxyacyl-thioester dehydratase Y, I6YBZ8), Mycobacterium tuberculosis H37Rv
============================================================

Lipid metabolism enzyme curated in SwissLipids (SLP:000001166). Curated reactions: 6.

- (2E)-octenoyl-CoA + H2O => (3R)-hydroxyoctanoyl-CoA [RHEA:40188]
- (2E)-dodecenoyl-CoA + H2O => (3R)-3-hydroxydodecanoyl-CoA [RHEA:44026]
- (2E)-hexadecenoyl-CoA + H2O => (3R)-hydroxyhexadecanoyl-CoA [RHEA:39161]
- (2E)-decenoyl-CoA + H2O => (3R)-3-hydroxydecanoyl-CoA [RHEA:45994]
- (3R)-hydroxydodecanoyl-CoA => (2E)-dodecenoyl-CoA + H2O [RHEA:44025]
- (2E)-hexenoyl-CoA + H2O => (3R)-hydroxyhexanoyl-CoA [RHEA:46722]